mmu-miR-361-5p
Mus musculus, miRTarBase

Content: experimentally tested microRNA to target interactions; genes are those of the organism named

Weak evidence from HITS-CLIP, PMID 19536157 (1):
Tspan18

Weak evidence from HITS-CLIP, PMID 21258322 (4):
Nr5a2 Kcnk6 Endov Tagln2

Weak evidence from HITS-CLIP, PMID 23142080 (8):
Gid4 Zfp120 Ctbp2 Ssr1 Tnpo1 Vps26a Nol7 Tfam

Weak evidence from HITS-CLIP, PMID 25083871 (2):
Dnmt3a, Eea1
